tyramine + acetyl-CoA = N-acetyltyramine + CoA + H(+)
Rhea reaction RHEA:66136

Left side:
- tyramine [tyraminium]: CHEBI:327995; formula C8H12NO, charge 1; SMILES [NH3+]CCc1ccc(O)cc1
- acetyl-CoA [acetyl-CoA(4−)]: CHEBI:57288; formula C23H34N7O17P3S, charge -4; SMILES CC(=O)SCCNC(=O)CCNC(=O)[C@H](O)C(C)(C)COP(=O)([O-])OP(=O)([O-])OC[C@H]1O[C@@H](n2cnc3c(N)ncnc32)[C@H](O)[C@@H]1OP(=O)([O-])[O-]
Right side:
- N-acetyltyramine: CHEBI:125610; formula C10H13NO2, charge 0; SMILES CC(=O)NCCc1ccc(O)cc1
- CoA [coenzyme A(4−)]: CHEBI:57287; formula C21H32N7O16P3S, charge -4; SMILES CC(C)(COP(=O)([O-])OP(=O)([O-])OC[C@H]1O[C@@H](n2cnc3c(N)ncnc32)[C@H](O)[C@@H]1OP(=O)([O-])[O-])[C@@H](O)C(=O)NCCC(=O)NCCS
- H(+) [hydron]: CHEBI:15378; formula H, charge 1; SMILES [H+]
Reaction SMILES (left to right): [NH3+]CCC1=CC=C(O)C=C1.CC(=O)SCCNC(=O)CCNC(=O)[C@H](O)C(C)(C)COP(=O)([O-])OP(=O)([O-])OC[C@H]1O[C@@H](N2C=NC3=C2N=CN=C3N)[C@H](O)[C@@H]1OP(=O)([O-])[O-]>>CC(=O)NCCC1=CC=C(O)C=C1.CC(C)(COP(=O)([O-])OP(=O)([O-])OC[C@H]1O[C@@H](N2C=NC3=C2N=CN=C3N)[C@H](O)[C@@H]1OP(=O)([O-])[O-])[C@@H](O)C(=O)NCCC(=O)NCCS.[H+]
Status: approved, chemically balanced.
Gene Ontology function: GO:0004059 aralkylamine N-acetyltransferase activity
Specific form of: a 2-arylethylamine + acetyl-CoA = an N-acetyl-2-arylethylamine + CoA + H(+) (RHEA:20497)

Enzymes curated in Swiss-Prot (14 proteins, 11 organisms):
- Drosophila melanogaster (Fruit fly): speck, Arylalkylamine N-acetyltransferase 1 (Q94521; experimental; PMID:22716280, PMID:25406072); AANATL2, Arylalkylamine N-acetyltransferase-like 2 (Q9VMG0; physiological direction left-to-right; experimental; PMID:26476413); AANATL7, Arylalkylamine N-acetyltransferase-like 7 (Q9W4Y1; physiological direction left-to-right; experimental; PMID:25850002)
- Homo sapiens (Human): AANAT, Serotonin N-acetyltransferase (Q16613; experimental; PMID:10722724, PMID:11313340)
- Oryza sativa subsp. japonica (Rice): SNAT1, Serotonin N-acetyltransferase 1, chloroplastic (Q5KQI6; physiological direction left-to-right; experimental; PMID:27121038); SNAT2, Serotonin N-acetyltransferase 2, chloroplastic (Q6Z1Y6; physiological direction left-to-right; experimental; PMID:27121038)
- Ovis aries (Sheep): AANAT, Serotonin N-acetyltransferase (Q29495; experimental; PMID:11313340)
- Bos taurus (Bovine): AANAT, Serotonin N-acetyltransferase (O02785; by similarity)
- Gallus gallus (Chicken): AANAT, Serotonin N-acetyltransferase (P79774; by similarity)
- Macaca mulatta (Rhesus macaque): AANAT, Serotonin N-acetyltransferase (O97756; by similarity)
- Mesocricetus auratus (Golden hamster): AANAT, Serotonin N-acetyltransferase (Q9R0A9; by similarity)
- Mus musculus (Mouse): Aanat, Serotonin N-acetyltransferase (O88816; by similarity)
- Pan troglodytes (Chimpanzee): AANAT, Serotonin N-acetyltransferase (Q5IS55; by similarity)
- Rattus norvegicus (Rat): Aanat, Serotonin N-acetyltransferase (Q64666; by similarity)

Literature: PMID:25406072, PMID:27121038
